Cabozantinib Predicted Metabolism Pathway new (PW175987)

Organism: Homo sapiens
Category: Metabolic

Description
Metabolites of Cabozantinib are predicted with biotransformer.

Proteins
Cytochrome P450 3A4 (CYP3A4, P08684)

Compounds and other labels in the diagram
Liver

References
PMID 35536252